Possible Homo sapiens genes, matched automatically to the figure's text: TGFB1, FGF2, NOX4, NOX1

Caption: Regulation of angiogenesis steps by NOX. Hypoxia conditions activate NOX4 and NOX2, inducing the production of ROS and thereby enhancing VEGFR2 signaling and angiogenesis in ECs. Nox4-derived H2O2 also activates NOX2 to promote superoxide production. NOX-mediated ROS promotes lipid peroxidation activating TLR, which regulates cell proliferation. Hyperoxia conditions activate NOX1, leading to the elicitation of cell migration through the VEGF pathway. The ROS-mediated β(IKKβ)/NF-κβ and MAPK pathways can inhibit this process.
Paper: NADPH Oxidases (NOX): An Overview from Discovery, Molecular Mechanisms to Physiology and Pathology. Annelise Vermot, et al. Antioxidants (Basel). 2021 Jun;10(6):890. PMC8228183, F17
Pathway figure: NADPH Oxidases (NOX): An Overview from Discovery, Molecular Mechanisms to Physiology and Pathology
